# TBC1D7
Organism: Homo sapiens
Identifier: Q9P0N9
Protein name: TBC1 domain family member 7

Regulation collected from pathway and interaction resources:
AKT1 (RAC-alpha serine/threonine-protein kinase) acts on TBC1D7 [PhosphoSite; PMID 30143532]
AR (Androgen receptor) regulates transcription of TBC1D7 [HTRIdb; PMID 20610535]
Phosphorylation at Ser124 by AKT1 [PhosphoSite]
Binding partners, no direction known: BAG4 [HuRI, IntAct; PMID 27107012, 32296183]; BECN1 [SPIKE; PMID 20562859]; BLZF1 [HuRI, IntAct; PMID 25416956, 32296183]; HOOK1 [HuRI, IntAct; PMID 25416956, 31515488, 32296183]; IKBKG [InnateDB, Lit-BM-17; PMID 20098747]; KRT19 [HuRI, IntAct; PMID 25416956, 31515488, 32296183]; LDOC1 [HuRI, IntAct; PMID 25416956, 32296183]; SSNA1 [HuRI, IntAct; PMID 25416956, 31515488, 32296183]; TRAF4 [HuRI, IntAct; PMID 25416956, 27107012, 31515488, 32296183]; TSC2 [HINT, InnateDB; PMID 17658474, 33436626, 33961781]

Intercellular roles and location: intracellular, transmembrane